Positive-feedback circuitry by which aberrant innate activation sustains autoimmunity
Innate immune regulation of adaptive immunity: mechanisms, implications, and bias. Yikai Zhang, et al. Front Immunol. 2026 May 28;17(NA). PMC13253481, F3

Positive-feedback circuitry by which aberrant innate activation sustains autoimmunity. The circular schematic summarizes major pathogenic nodes in autoimmune disease. The outer ring (clockwise) depicts: (1) increased self-antigens and DAMPs; (2) activation of nucleic-acid–sensing innate pathways (e.g., endosomal TLR7/9 and cytosolic cGAS–STING); (3) dendritic cell (DC) maturation with enhanced antigen presentation and costimulation; (4) activation of T and B cells with autoantibody production; (5) autoantibody-mediated effector injury that amplifies tissue damage and endogenous ligand release; and (6) NETs, inflammasome activation, and dysregulated cell death expanding the immunostimulatory self-antigen pool to reinforce upstream sensing and inflammation. The central module highlights metabolic reprogramming and epigenetic remodeling as a permissive layer that elevates inflammatory tone and alters activation thresholds, thereby potentiating multiple nodes of the loop and promoting chronicity

Text mining of the figure suggests these Homo sapiens genes: ELL, TNF, CD80, CD86, CCR7
